EC 2.7.11.17: Ca2+/calmodulin-dependent protein kinase (BRENDA) (part 12 of 17)

Source tissue (continued):
- spinal nerve; Mus musculus [Chen 2009]
- spleen; Rattus norvegicus, Homo sapiens [Schulman 1985, Tokumitsu 1995, Means 1991, Ishikawa 2003]
- spleen (very low activity); Rattus norvegicus [Schuh 2003]
- striatum; Mus musculus [Kool 2016]
- substantia nigra (predominant expression of CaMKII isozymes gammaA, gammaC, delta1, and delta3 in dopaminergic neurons); Rattus norvegicus [BRENDA reference 666122]
- T-lymphoblastic leukemia cell line; Homo sapiens [Matsumoto 2008a]
- T-lymphocyte (CaMKIV); Mus musculus, Homo sapiens, Rattus norvegicus, Sus scrofa, Oryctolagus cuniculus [Zhang 2004]
- T-lymphocyte (high expression of CaM-KIV); Mus musculus, Homo sapiens, Rattus norvegicus [Rodriguez-Mora 2005b]
- T-lymphocyte (primary); Homo sapiens [Pan 2005]
- testis; Rattus norvegicus [Schulman 1985, Means 1991, Sun 1995, Tobimatsu 1989]
- testis (CaMKIV); Mus musculus, Homo sapiens, Rattus norvegicus, Sus scrofa, Oryctolagus cuniculus [Zhang 2004]
- testis (calspermin mRNA to be predominantly expressed in postmeiotic cells indicating that it may be specific to haploid cells); Rattus norvegicus [Ono 1989]
- testis (high expression level of CaM-K1delta); Homo sapiens [Ishikawa 2003]
- testis (high expression of CaM-KIV); Mus musculus, Homo sapiens, Rattus norvegicus [Rodriguez-Mora 2005b]
- thalamus; Rattus norvegicus [Yavuz 2020]
- thorax; Laodelphax striatellus, Sogatella furcifera, Nilaparvata lugens [Wang 2019]
- THP-1 cell; Homo sapiens [Si 2008]
- thymus; Rattus norvegicus, Homo sapiens [Tokumitsu 1995, Bland 1994, Kitani 1994]
- thymus (low expression level of CaM-K1delta); Homo sapiens [Ishikawa 2003]
- tsA-201 cell; Homo sapiens [Jiang 2008]
- U-937 cell; Homo sapiens [Si 2008]
- uterus; Rattus norvegicus [Tobimatsu 1989]
- vascular smooth muscle cell (i.e. VSM cell, aortic, primary, isozymes CaMKIIgammaB, CaMKIIgammaC, and CaMKIIdelta2, expression analysis, overview); Rattus norvegicus [House 2007]
- ventromedial hypothalamic nucleus; Rattus norvegicus [Nishimura 2003]
- whole body (expressed at much higher levels in the fly head than in the body); Drosophila melanogaster [Cho 1991, Ohsako 1993]
- wing; Gallus gallus, Laodelphax striatellus, Sogatella furcifera, Nilaparvata lugens [Taschner 2008, Wang 2019]

Post-translational modification:
- CaMK IIbeta occurred in three splice variants; Homo sapiens [Rochlitz 2000]
- alternative splicing of internal exons may lead to the formation of the two different proteins, CaM kinase Gr and calspermin; Rattus norvegicus [Ohmstede 1991]
- at least five alternative splicing variants of beta CaMKII; Homo sapiens [Wang 2000]
- diversity of CaM kinase in Drosophila is generated by alternative splicing of a single gene; Drosophila melanogaster [Griffith 1993]
- four forms of the enzyme generated from a single gene by alternative splicing; Drosophila melanogaster [Ohsako 1993]
- the enzyme performs activating strictly Ca2+-dependent autophosphorylation which is influenced by substrates, overview; Funaria hygrometrica [D'Souza 2003]
- glycoprotein (the enzyme has seven glycosylation sites at Thr57, Ser58, Ser137, Ser189, Ser344, Ser345 and Ser356); Homo sapiens [Hoda 2016]
- lipoprotein (the enzyme is modified in two sequential lipidification steps, CAAX prenylation followed by kinase-activity-regulated palmitoylation at C417, C419, C420, and C423, the modifications are essential for CL3 membrane anchoring and targeting of the enzyme into detergent-resistant lipid microdomains or rafts in dendrites, overview); Mus musculus [Takemoto-Kimura 2007]
- phosphoprotein; Homo sapiens [Rong 2019]
- phosphoprotein (Ca2+/calmodulin-bound CaMKIIdelta is further activated by autophosphorylation at Thr287beta/gamma and Thr286alpha in the autoinhibitory domain, as well as at Thr306/Thr307beta/gamma and Thr305/Thr306alpha rendering the enzyme independent of Ca2+/calmodulin); Homo sapiens, Rattus norvegicus, Sus scrofa, Oryctolagus cuniculus [Zhang 2004]
- phosphoprotein (Ca2+/calmodulin-bound CaMKIIdelta is further activated by autophosphorylation at Thr287beta/gamma and Thr286alpha in the autoinhibitory domain, as wellas at Thr306/Thr307beta/gamma and Thr305/Thr306alpha rendering the enzyme independent of Ca2+/calmodulin); Mus musculus [Zhang 2004]
- phosphoprotein (Ca2+/calmodulin-bound CaMKIV is further activated by phosphorylation at Thr200 through Ca2+/calmodulin-dependent protein kinase kinase CaMKKbeta, which renders CaMKIV independent on Ca2+ and calmodulin, autonomous activity, deactivation by dephosphorylation through PP2A); Homo sapiens [Chow 2005]
- phosphoprotein (CaM-K performs autophosphorylation, CaM-K Ialpha is activated in vitro by phosphorylation through kinase CaM-KK at Thr177 independently of Ca2+ and calmodulin); Rattus norvegicus [Song 2004]
- phosphoprotein (CaM-K1delta is activated about 30fold by phosphorylation through the Ca2+/calmodulin-dependent protein kinase kinase CaM-KKalpha, mechanism, CaM-K1delta performs autophosphorylation in a Ca2+/calmodulin-dependent manner which has no impact on its kinase activity); Homo sapiens [Ishikawa 2003]
- phosphoprotein (CaM-KIV is phosphorylated and activated by the CaM-K kinase at Thr200, CaM-KI is also phosphorylated by CaM-KK, CaM-kinases II and IV become reversibly autophosphorylated after Ca2+/calmodulin-dependent activation, which renders the enzyme activity autonomous, CaM-KII is phosphorylated in the pseudosubstrate domain); Mus musculus, Homo sapiens, Rattus norvegicus [Rodriguez-Mora 2005b]
- phosphoprotein (CaMKI activation by phosphorylation through CaMKK, the CaMK kinase); Rattus norvegicus [Uboha 2007]
- phosphoprotein (CaMKI and CaMKII are phosphorylated by the calcium/calmodulin-dependent kinase kinase CaM-KK isozymes, regulatory role, overview); Homo sapiens [Rodriguez-Mora 2005a]
- phosphoprotein (CaMKI is phosphorylated at Thr177 and Thr180 by the Ca2+/calmodulin-dependent protein kinase kinase, CaMKKalpha, activating CaMKI, CaMKIV is also a substrate for CaMKKK); Mus musculus [Witczak 2007]
- phosphoprotein (CaMKII is activated by autophosphorylation at Thr286alpha and Thr287beta in the autoinhibition domain, CaMKII is inactivated by autophosphorylation at Thr305 and Thr306); Rattus norvegicus [Yamauchi 2005]
- phosphoprotein (CaMKII is autophosphorylated); Mus musculus, Homo sapiens, Oryctolagus cuniculus [Maier 2007]
- phosphoprotein (CaMKII is autophosphorylated at Thr286); Rattus norvegicus [Toscano 2005, Hudmon 2005]
- phosphoprotein (CaMKII performs activating autophosphorylation); Homo sapiens [Li 2005]
- phosphoprotein (CaMKII performs reversible inhibitory, Ca2+/calmodulin-independent autophosphorylation at Thr286alpha and Thr287beta); Rattus norvegicus [Yamagata 2004]
- phosphoprotein (CaMKIgamma1 is activated by the calmodulin-dependent protein kinase kinase, CaMKK, while CaMKIgamma2 is not); Rattus norvegicus [Nishimura 2003]
- phosphoprotein (activating phosphorylation by calmodulin-dependent kinase kinase is required for CaMKI function in long-term potentiation, and learning and memory); Mus musculus, Rattus norvegicus [Schmitt 2005]
- phosphoprotein (autophosphorylation); Mammalia, Mus musculus [Deguchi 2008, Matsumoto 2008b]
- phosphoprotein (autophosphorylation at Ser19); eukaryota [Kemp 1991]
- phosphoprotein (autophosphorylation of CaMKII at Thr286 activates the enzyme, autophosphorylated CaMKII can bind to the CaV2.1 channel and synapsin-1 simultaneously); Homo sapiens [Magupalli 2013]
- phosphoprotein (both wild-type Ca2+/calmodulin-dependent protein kinase kinase isozymes CaMKKalpha and CaMKKbeta, as well as their chimeric mutants, phosphorylate Ca2+/calmodulin-dependent protein kinase Ialpha to the same extent. Subdomain VIII residues Ser357/Leu358 in CaMKKbeta and Ala321/Ile322 in CaMKKalpha confer, at least in part, a distinct substrate recognition of AMPK but not of CaMKIalpha); Rattus norvegicus [Fujiwara 2016]
- phosphoprotein (direct binding of Ca2+ and calmodulin to each of the 12 subunits induces intra-holoenzyme inter-subunit Thr286 autophosphorylation); Rattus norvegicus [Coultrap 2014]
- phosphoprotein (enzyme phosphorylation at residue Thr271, CCaMK autophosphorylation modeling, overview); Medicago truncatula [Miller 2013]
- phosphoprotein (generation of Ca2+-independent autonomous activity by Thr286 autophosphorylation. Autonomy greater than 15-25% is the exception, not the rule, and requires a special mechanism (T-site binding by the T-substrates peptides AC2 or NR2B). Autonomous activity toward regular substrates (including tyrosine hydroxylase and integral membrane protein GluR1) is significantly further stimulated by Ca2+/calmodulin, both in vitro and within cells. Altered Km and Vmax made autonomy also substrate- (and ATP) concentration-dependent, but only over a narrow range, with remarkable stability at physiological concentrations. Such regulation still allows molecular memory of previous Ca2+ signals, but prevents complete uncoupling from subsequent cellular stimulation); Mus musculus [Coultrap 2010]
- phosphoprotein (isozyme CaMKIIalpha is autophosphorylated at Thr286 and Thr287 which allows it to bind to the C-terminal CaMKII-binding site at residues 819-894 of alpha-actinin-2, to residues 1260-1339 of receptor subunit NR2B, or to residues 1247-1495 of densin-180, overview); Mus musculus, Rattus norvegicus, Sus scrofa, Xenopus laevis [Robison 2005]
- phosphoprotein (phosphorylation at Thr177 in the activation segment leads to activation); Mammalia [Johnson 1996]
- phosphoprotein (the binding of Ca2+/calmodulin to the enzyme is reduced by the autophosphorylation of the enzyme); Coprinopsis cinerea [Yamashita 2018]
- phosphoprotein (the enzyme has five potential phosphorylation sites at Ser12, Ser13, Thr200, Ser336 and Ser360); Homo sapiens [Hoda 2016]
- phosphoprotein (the enzyme is phosphorylated and activated by Ca2+/calmodulin-dependent protein kinase kinases, i.e. CaMKKs); Mus musculus [Kamata 2007a]
- phosphoprotein (the enzyme performs Ca2+/calmodulin-dependent autophosphorylation at a Ser residue); Candida albicans [Dhillon 2003]
- phosphoprotein (the enzyme performs Ca2+/calmodulin-dependent autophosphorylation, which renders the enzyme independent on Ca2+ and calmodulin); Drosophila melanogaster, Nicotiana tabacum [Mehren 2004, Ma 2004]
- phosphoprotein (the enzyme performs auophosphorylation); Mus musculus [von Hertzen 2005]
- phosphoprotein (the enzyme performs autophosphorylation at Thr286, activating the enzyme, and at Thr305/Thr306 of the calmodulin binding site inhibiting the enzyme); Rattus norvegicus [Robison 2007]
- phosphoprotein (transient, tightly regulated Ca2+/calmodulin-dependent activation requiring phosphorylation at Thr200 by CaMK kinase, the Ca2+/calmodulin binding-autoinhibitory domain is required for interaction with protein phosphatase PP2A, binding of Ca2+/CaM and PP2A is exclusive, overview); Mus musculus [Anderson 2004]
- phosphoprotein CaM kinase II is strongly phosphorylated by protein kinase A PKA, EC 2.7.11.11, in electrocyte membranes with simultaneous substantial activation of the Ca2+ pump; Electrophorus electricus [Valverde 2005]
- S-nitrosylation (NO induces S-nitrosylation at Cys280/289 which directly generates autonomous activity of CaMKIIalpha, but simultaneous nitrosylation at both sites is required. And a reduction of CaMKIIalpha activity by S-nitrosylation at Cys6 is also observed, but only after prolonged exposure of over 5 min to NO donors); Rattus norvegicus [Coultrap 2014]

Variants:
- CaM-K1delta 1-296 truncation mutant is catalytically active and Ca2+/calmodulin-independent, lacks the putative autoinhibitory domain and the Ca2+/calmodulin binding region, the truncation mutant is fully activated by CaM-KKalpha; Homo sapiens [Ishikawa 2003]
- CaM-KI inhibition by expression of siRNA causes cell cycle arrest in MCF-7 cells; Homo sapiens [Rodriguez-Mora 2005a]
- CaMKI 1-306, is unable to bind Ca2+-calmodulin and is completely inactive. CaMKI 1-294 does not bind CaM but is fully active in the absence of Ca2+-calmodulin. CaMKI is phosphorylated on Thr177 and its activity enhances approximately 25-fold by CaMKI kinase in a Ca2+-calmodulin dependent manner. CaMKI 1-306 is unresponsive to CaMKI kinase, the 1-294 mutant is phosphorylated and activated by CaMKI kinase in both the presence and absence of Ca(2+)-CaM although at a faster rate in its presence. Replacement of Thr177 with Ala or Asp prevented both phosphorylation and activation by CaMKI kinase and the latter replacement also leads to partial activation in the absence of CaMKI kinase; Homo sapiens [Haribabu 1995]
- CaMKII downregulation by CaMKII small interfering RNA in retinal cells; Rattus norvegicus [Takeda 2007]
- CaMKII1-290 is a truncated sequence of CaMKII that makes the enzyme constitutively active; Rattus norvegicus [Salzano 2012]
- construction of transgenic mice expressing the AIP inhibitory peptide in cardiomyocytes nuclei, the inhibitor affects the nuclear enzyme, but not the cytoplasmic enzyme, which inhibits the translocation of protein HDAC5 from nucleus to cytoplasm, phenotype, overview; Mus musculus [Li 2006]
- construction of transgenic mice overexpressing calmodulin, the mutant mice develop severe cardiac hypertrophy and show increased Ca2+/calmodulin-independent CaMKII activity, overexpression of CaMKIV and CaMKIV knockout also lead to development of cardiac hypertrophy, CaMKIIdeltaB overexpressing transgenic mice do not phosphorylate CREB; Mus musculus [Zhang 2004]
- construction the cmk1DELTA/DELTA, the cmk2DELTA/DELTA and the cmk1DELTA/DELTA-cmk2DELTA/DELTA deletion mutants. CaMK mutants show no growth defect; Candida albicans [Ding 2014]
- deficiency in autophosphorylation in mice leads to impaired upregulation of an associative transcript, the nerve growth factor-inducible gene B messenger RNA, overview; Mus musculus [von Hertzen 2005]
- disruptions of genes CpkA, CpkB, and CpkC do not affect fungal growth or pathogenicity, but CpkC deficiency leads to delayed lesion development and sporulation during infection, mycelia deficient in CpkA show a phenotype with mycelia lighter in colour, highly reduced sporulation activity, and reduced asexually formed pycnidia, overview; Parastagonospora nodorum [Solomon 2006]
- generation of a Camk2b knockout mutants by deletion of exon 11; Mus musculus [Kool 2016]
- generation of diverse single and double deletion mutants of genes camk-1-camk-4, phenotypes with reduced thermotolerance and increased sensitivity to oxidative stress, complementation studies with other camk genes, overview, Mutant DELTAcamk-2 shows increased thermotolerance, while all other camk mutants show decreased thermotolerance; Neurospora crassa [Kumar 2014]
- generation of diverse single and double deletion mutants of genes camk-1-camk-4, phenotypes with reduced thermotolerance and increased sensitivity to oxidative stress, complementation studies with other camk genes, overview. Mutant DELTAcamk-2 shows increased thermotolerance, while all other camk mutants show decreased thermotolerance; Neurospora crassa [Kumar 2014]
- generation of isozyme-deficient Camk2gamma-/- eggs, exogenous expression of different cRNAs in the mutant eggs shows that the other multifunctional CaM kinases, CaMKI, and CaMKIV, are not capable of substituting CaMKIIgamma to initiate cell cycle resumption in response to a rise in intracellular Ca2+. Exogenous expression of Camk2g or Camk2d results in activation of nearly 80% of Camk2g-/- MII eggs after stimulation with SrCl2. None of the Camk2g-/- MII eggs expressing Camk1 or Camk4 activate in response to SrCl2 treatment. Expression of a constitutively active form of Camk4 (ca-Camk4), but not Camk1, triggers egg activation; Mus musculus [Medvedev 2014]
- introduction of lentivirus shRNA specific for human CaMKIV into human T-cells and Jurkat cells leads to knockdown of CaMKIV expression; Homo sapiens [Pan 2005]
- mutation of residues N300, N306, N312, N318, N324, N330, N336, N341, and N347 for determination of residues involved in calmodulin binding, no binding of calmodulin and increased activity compared to the wild-type enzyme by nonphosphorylated mutants of N318, N324, N330, and N336, overview; Homo sapiens [Chow 2005]
- overexpression of CaMKII favors the Dp71d nuclear accumulation; Rattus norvegicus [Calderilla-Barbosa 2006]
- siRNa silencing of CASK after its transfection in TsA-201 cells. The CASK silencing does not modulate Cav1.2 subunits expression, the effect mediated by CASK silencing is a dynamic process. Silencing of CASK increase the open probability of the calcium channel via activation of calcineurin through cleavage by a phosphatase; Homo sapiens [Nafzger 2016]
- transgenic CaMKIIdelta overexpression prolongs QRS duration and repolarization, i.e. QT intervals, decreases effective refractory periods, and increases the propensity to develop ventricular tachyarrhythmia, overview, CaMKIIdelta enhances steady-state inactivation of transgenic rabbit myocyte sodium current INa, steady-state inactivation, overview; Mus musculus [Wagner 2006]
- A302R (mutation impairs Ca2+/calmodulin-binding); Rattus norvegicus [Houston 2008]
- A303R (site-directed mutagenesis, the mutation interferes with calcium/calmodulin binding and activation of CAMK2B, as well as the autonomous (calcium/calmodulin-independent) activity of CAMK2B, and renders CAMK2B into a persistently F-actin bound state); Mus musculus [Kool 2016]
- alpha11beta (chimera Ca2+/calmodulin-dependent protein kinase II, exon 1-11 isoform alpha, exon 12-20 isoform beta, affinity for calmodulin, type low); Mammalia [Deguchi 2008]
- alpha2beta (chimera Ca2+/calmodulin-dependent protein kinase II, exon 1-2 isoform alpha, exon 3-20 isoform beta, affinity for calmodulin, type middle); Mammalia [Deguchi 2008]
- alpha9beta (chimera Ca2+/calmodulin-dependent protein kinase II, exon 1-9 isoform alpha, exon 10-20 isoform beta, affinity for calmodulin, type middle); Mammalia [Deguchi 2008]
- beta11alpha (chimera Ca2+/calmodulin-dependent protein kinase II, exon 1-11 isoform beta, exon 12-17 isoform alpha, affinity for calmodulin, high); Mammalia [Deguchi 2008]
- beta2alpha (chimera Ca2+/calmodulin-dependent protein kinase II, exon 1-2 isoform beta, exon 3-17 isoform alpha, affinity for calmodulin, type lower than low); Mammalia [Deguchi 2008]
- beta9alpha; chimera Ca2+/calmodulin-dependent protein kinase II, exon 1-9 isoform beta, exon 10-17 isoform alpha, affinity for calmodulin, type lower than low [Deguchi 2008]
- C417S/C419S/C420S/C423S (site-directed mutagenesis, mutation of palmitoylation sites); Mus musculus [Takemoto-Kimura 2007]
- E319A (site-directed mutagenesis, Thr271 phosphorylation is reduced in the mutant compared to the wild-type); Medicago truncatula [Miller 2013]
- F320D/N321D (site-directed mutagenesis, the mutation changes the sequence FNDD to DDDD, the mutant shows no binding of calmodulin and increased activity in nonphosphorylated status compared to the wild-type enzyme); Homo sapiens [Chow 2005]
- I205K (site-directed mutagenesis, the mutant CaMKII does not undergo self-association in recombinant HEK-293 cells); Rattus norvegicus [Hudmon 2005]

References:
[Schulman 1985] Schulman, H.; Kuret, J.; Bennett Jefferson, A.; Nose, P.S.; Spitzer, K.H. Ca2+/calmodulin-dependent microtubule-associated protein 2 kinase: broad substrate specificity and multifunctional potential in diverse tissues (1985), Biochemistry, 24, 5320-5327.
[Johnson 1996] Johnson, L.N.; Noble, M.E.M.; Owen, D.J. Active and inactive protein kinases: structural basis for regulation (1996), Cell, 85, 149-158.
[Kemp 1991] Kemp, B.E.; Pearson, R.B.; House, M. Pseudosubstrate-based peptide inhibitors (1991), Methods Enzymol., 201, 287-304.
[Tokumitsu 1995] Tokumitsu, H.; Enslen, H.; Soderling, T.R. Characterization of a Ca2+/calmodulin-dependent protein kinase cascade. Molecular cloning and expression of calcium/calmodulin-dependent protein kinase kinase (1995), J. Biol. Chem., 270, 19320-19324.
[Means 1991] Means, A.R.; Cruzalegui, F.; LeMagueresse, B.; Needleman, D.S.; Slaughter, G.R.; Ono, T. A novel Ca2+/calmodulin-dependent protein kinase and a male germ cell-specific calmodulin-binding protein are derived from the same gene (1991), Mol. Cell. Biol., 11, 3960-3971.
[Ohmstede 1991] Ohmstede, C.A.; Bland, M.M.; Merrill, B.M.; Sahyoun, N. Relationship of genes encoding Ca2+/calmodulin-dependent protein kinase Gr and calspermin: a gene within a gene (1991), Proc. Natl. Acad. Sci. USA, 88, 5784-5788.
[Ono 1989] Ono, T.; Slaughter, G.R.; Cook, R.G.; Means, A.R. Molecular cloning sequence and distribution of rat calspermin, a high affinity calmodulin-binding protein (1989), J. Biol. Chem., 264, 2081-2087.
[Sun 1995] Sun, Z.; Means, R.L.; LeMagueresse, B.; Means, A.R. Organization and analysis of the complete rat calmodulin-dependent protein kinase IV gene (1995), J. Biol. Chem., 270, 29507-29514.
[Tobimatsu 1989] Tobimatsu, T.; Fujisawa, H. Tissue-specific expression of four types of rat calmodulin-dependent protein kinase II mRNAs (1989), J. Biol. Chem., 264, 17907-17912.
[Cho 1991] Cho, K.O.; Wall, J.B.; Pugh, P.C.; Ito, M.; Mueller, S.A.; Kennedy, M.B. The alpha subunit of type II Ca2+/calmodulin-dependent protein kinase is highly conserved in Drosophila (1991), Neuron, 7, 439-450.
[Griffith 1993] Griffith, L.C.; Greenspan, R.J. The diversity of calcium/calmodulin-dependent protein kinase II isoforms in Drosophila is generated by alternative splicing of a single gene (1993), J. Neurochem., 61, 1534-1537.
[Ohsako 1993] Ohsako, S.; Nishida, Y.; Ryo, H.; Yamauchi, T. Molecular characterization and expression of the Drosophila Ca2+/calmodulin-dependent protein kinase II gene. Identification of four forms of the enzyme generated from a single gene by alternative splicing (1993), J. Biol. Chem., 268, 2052-2062.
[Rochlitz 2000] Rochlitz, H.; Voigt, A.; Lankat-Buttgereit, B.; Goke, B.; Heimberg, H.; Nauck, M.A.; Schiemann, U.; Schatz, H.; Pfeiffer, A.F. Cloning and quantitative determination of the human Ca2+/calmodulin-dependent protein kinase II (CaMK II) isoforms in human beta cells (2000), Diabetologia, 43, 465-473.
[Wang 2000] Wang, P.; Wu, Y.L.; Zhou, T.H.; Sun, Y.; Pei, G. Identification of alternative splicing variants of the beta subunit of human Ca(2+)/calmodulin-dependent protein kinase II with different activities (2000), FEBS Lett., 475, 107-110.
[Haribabu 1995] Haribabu, B.; Hook, S.S.; Selbert, M.A.; Goldstein, E.G.; Tomhave, E.D.; Edelman, A.M.; Snyderman, R.; Means, A.R. Human calcium-calmodulin dependent protein kinase I: cDNA cloning, domain structure and activation by phosphorylation at threonine-177 by calcium-calmodulin dependent protein kinase I kinase (1995), EMBO J., 14, 3679-3686.
[Bland 1994] Bland, M.M.; Monroe, R.S.; Ohmstede, C.A. The cDNA sequence and characterization of the Ca2+/calmodulin-dependent protein kinase-Gr from human brain and thymus (1994), Gene, 142, 191-197.
[Kitani 1994] Kitani, T.; Okuno, S.; Fujisawa, H. cDNA cloning and expression of human calmodulin-dependent protein kinase IV (1994), J. Biochem., 115, 637-640.
[Yamauchi 2005] Yamauchi, T. Neuronal Ca2+/calmodulin-dependent protein kinase II - discovery, progress in a quarter of a century, and perspective: implication for learning and memory (2005), Biol. Pharm. Bull., 28, 1342-1354.
[Toscano 2005] Toscano, C.D.; O'Callaghan, J.P.; Guilarte, T.R. Calcium/calmodulin-dependent protein kinase II activity and expression are altered in the hippocampus of Pb2+-exposed rats (2005), Brain Res., 1044, 51-58.
[Rodriguez-Mora 2005a] Rodriguez-Mora, O.G.; LaHair, M.M.; McCubrey, J.A.; Franklin, R.A. Calcium/calmodulin-dependent kinase I and calcium/calmodulin-dependent kinase kinase participate in the control of cell cycle progression in MCF-7 human breast cancer cells (2005), Cancer Res., 65, 5408-5416.
[Zhang 2004] Zhang, T.; Brown, J.H. Role of Ca2+/calmodulin-dependent protein kinase II in cardiac hypertrophy and heart failure (2004), Cardiovasc. Res., 63, 476-486.
[Pan 2005] Pan, F.; Means, A.R.; Liu, J.O. Calmodulin-dependent protein kinase IV regulates nuclear export of Cabin1 during T-cell activation (2005), EMBO J., 24, 2104-2113.
[Rodriguez-Mora 2005b] Rodriguez-Mora, O.; LaHair, M.M.; Howe, C.J.; McCubrey, J.A.; Franklin, R.A. Calcium/calmodulin-dependent protein kinases as potential targets in cancer therapy (2005), Expert Opin. Ther. Targets, 9, 791-808.
[Ishikawa 2003] Ishikawa, Y.; Tokumitsu, H.; Inuzuka, H.; Murata-Hori, M.; Hosoya, H.; Kobayashi, R. Identification and characterization of novel components of a Ca2+/calmodulin-dependent protein kinase cascade in HeLa cells (2003), FEBS Lett., 550, 57-63.
[Song 2004] Song, T.; Hatano, N.; Horii, M.; Tokumitsu, H.; Yamaguchi, F.; Tokuda, M.; Watanabe, Y. Calcium/calmodulin-dependent protein kinase I inhibits neuronal nitric-oxide synthase activity through serine 741 phosphorylation (2004), FEBS Lett., 570, 133-137.
[Schuh 2003] Schuh, K.; Uldrijan, S.; Gambaryan, S.; Roethlein, N.; Neyses, L. Interaction of the plasma membrane Ca2+ pump 4b/CI with the Ca2+/calmodulin-dependent membrane-associated kinase CASK (2003), J. Biol. Chem., 278, 9778-9783.
[Anderson 2004] Anderson, K.A.; Noeldner, P.K.; Reece, K.; Wadzinski, B.E.; Means, A.R. Regulation and function of the calcium/calmodulin-dependent protein kinase IV/protein serine/threonine phosphatase 2A signaling complex (2004), J. Biol. Chem., 279, 31708-31716.
[Chow 2005] Chow, F.A.; Anderson, K.A.; Noeldner, P.K.; Means, A.R. The autonomous activity of calcium/calmodulin-dependent protein kinase IV is required for its role in transcription (2005), J. Biol. Chem., 280, 20530-20538.
[Valverde 2005] Valverde, R.H.; Tortelote, G.G.; Lemos, T.; Mintz, E.; Vieyra, A. Ca2+/calmodulin-dependent protein kinase II is an essential mediator in the coordinated regulation of electrocyte Ca2+-ATPase by calmodulin and protein kinase A (2005), J. Biol. Chem., 280, 30611-30618.
[Robison 2005] Robison, A.J.; Bass, M.A.; Jiao, Y.; MacMillan, L.B.; Carmody, L.C.; Bartlett, R.K.; Colbran, R.J. Multivalent interactions of calcium/calmodulin-dependent protein kinase II with the postsynaptic density proteins NR2B, densin-180, and alpha-actinin-2 (2005), J. Biol. Chem., 280, 35329-35336.
[D'Souza 2003] D'Souza, J.S.; Johri, M.M. Purification and characterization of a Ca2+-dependent/calmodulin-stimulated protein kinase from moss chloronema cells (2003), J. Biosci., 28, 223-233.
[Nishimura 2003] Nishimura, H.; Sakagami, H.; Uezu, A.; Fukunaga, K.; Watanabe, M.; Kondo, H. Cloning, characterization and expression of two alternatively splicing isoforms of Ca2+/calmodulin-dependent protein kinase Ig in the rat brain (2003), J. Neurochem., 85, 1216-1227.
[Yamagata 2004] Yamagata, Y.; Obata, K. Ca2+/calmodulin-dependent protein kinase II is reversibly autophosphorylated, inactivated and made sedimentable by acute neuronal excitation in rats in vivo (2004), J. Neurochem., 91, 745-754.
[BRENDA reference 666122] BRENDA reference 666122 
[Mehren 2004] Mehren, J.E.; Griffith, L.C. Calcium-independent calcium/calmodulin-dependent protein kinase II in the adult Drosophila CNS enhances the training of pheromonal cues (2004), J. Neurosci., 24, 10584-10593.
[Schmitt 2005] Schmitt, J.M.; Guire, E.S.; Saneyoshi, T.; Soderling, T.R. Calmodulin-dependent kinase kinase/calmodulin kinase I activity gates extracellular-regulated kinase-dependent long-term potentiation (2005), J. Neurosci., 25, 1281-1290.
[Hudmon 2005] Hudmon, A.; Lebel, E.; Roy, H.; Sik, A.; Schulman, H.; Waxham, M.N.; De Koninck, P. A mechanism for Ca2+/calmodulin-dependent protein kinase II clustering at synaptic and nonsynaptic sites based on self-association (2005), J. Neurosci., 25, 6971-6983.
[Li 2005] Li, H.; Aluko, R.E. Kinetics of the inhibition of calcium/calmodulin-dependent protein kinase II by pea protein-derived peptides (2005), J. Nutr. Biochem., 16, 656-662.
[Dhillon 2003] Dhillon, N.K.; Sharma, S.; Khuller, G.K. Biochemical characterization of Ca2+/calmodulin dependent protein kinase from Candida albicans (2003), Mol. Cell. Biochem., 252, 183-191.
[von Hertzen 2005] von Hertzen, L.S.; Giese, K.P. alpha-Isoform of Ca2+/calmodulin-dependent kinase II autophosphorylation is required for memory consolidation-specific transcription (2005), NeuroReport, 16, 1411-1414.
[Ma 2004] Ma, L.; Liang, S.; Jones, R.L.; Lu, Y.T. Characterization of a novel calcium/calmodulin-dependent protein kinase from tobacco (2004), Plant Physiol., 135, 1280-1293.
[House 2007] House, S.J.; Ginnan, R.G.; Armstrong, S.E.; Singer, H.A. Calcium/calmodulin-dependent protein kinase II-delta isoform regulation of vascular smooth muscle cell proliferation (2007), Am. J. Physiol. Cell Physiol., 292, C2276-C2287.
[Robison 2007] Robison, A.J.; Winder, D.G.; Colbran, R.J.; Bartlett, R.K. Oxidation of calmodulin alters activation and regulation of CaMKII (2007), Biochem. Biophys. Res. Commun., 356, 97-101.
[Li 2006] Li, B.; Dedman, J.R.; Kaetzel, M.A. Nuclear Ca2+/calmodulin-dependent protein kinase II in the murine heart (2006), Biochim. Biophys. Acta, 1763, 1275-1281.
[Takeda 2007] Takeda, H.; Kitaoka, Y.; Hayashi, Y.; Kumai, T.; Munemasa, Y.; Fujino, H.; Kobayashi, S.; Ueno, S. Calcium/calmodulin-dependent protein kinase II regulates the phosphorylation of CREB in NMDA-induced retinal neurotoxicity (2007), Brain Res., 1184, 306-3015.
[Maier 2007] Maier, L.S.; Bers, D.M. Role of Ca2+/calmodulin-dependent protein kinase (CaMK) in excitation-contraction coupling in the heart (2007), Cardiovasc. Res., 73, 631-640.
[Witczak 2007] Witczak, C.A.; Fujii, N.; Hirshman, M.F.; Goodyear, L.J. Ca2+/calmodulin-dependent protein kinase kinase-alpha regulates skeletal muscle glucose uptake independent of AMP-activated protein kinase and Akt activation (2007), Diabetes, 56, 1403-1409.
[Wagner 2006] Wagner, S.; Dybkova, N.; Rasenack, E.C.; Jacobshagen, C.; Fabritz, L.; Kirchhof, P.; Maier, S.K.; Zhang, T.; Hasenfuss, G.; Brown, J.H.; Bers, D.M.; Maier, L.S. Ca2+/calmodulin-dependent protein kinase II regulates cardiac Na+ channels (2006), J. Clin. Invest., 116, 3127-3138.
[Calderilla-Barbosa 2006] Calderilla-Barbosa, L.; Ortega, A.; Cisneros, B. Phosphorylation of dystrophin Dp71d by Ca2+/calmodulin-dependent protein kinase II modulates the Dp71d nuclear localization in PC12 cells (2006), J. Neurochem., 98, 713-722.
[Uboha 2007] Uboha, N.V.; Flajolet, M.; Nairn, A.C.; Picciotto, M.R. A calcium- and calmodulin-dependent kinase Ialpha/microtubule affinity regulating kinase 2 signaling cascade mediates calcium-dependent neurite outgrowth (2007), J. Neurosci., 27, 4413-4423.
[Solomon 2006] Solomon, P.S.; Rybak, K.; Trengove, R.D.; Oliver, R.P. Investigating the role of calcium/calmodulin-dependent protein kinases in Stagonospora nodorum (2006), Mol. Microbiol., 62, 367-381.
[Takemoto-Kimura 2007] Takemoto-Kimura, S.; Ageta-Ishihara, N.; Nonaka, M.; Adachi-Morishima, A.; Mano, T.; Okamura, M.; Fujii, H.; Fuse, T.; Hoshino, M.; Suzuki, S.; Kojima, M.; Mishina, M.; Okuno, H.; Bito, H. Regulation of dendritogenesis via a lipid-raft-associated Ca2+/calmodulin-dependent protein kinase CLICK-III/CaMKIgamma (2007), Neuron, 54, 755-770.
[Kamata 2007a] Kamata, A.; Sakagami, H.; Tokumitsu, H.; Sanda, M.; Owada, Y.; Fukunaga, K.; Kondo, H. Distinct developmental expression of two isoforms of Ca2+/calmodulin-dependent protein kinase kinases and their involvement in hippocampal dendritic formation (2007), Neurosci. Lett., 423, 143-148.
[Si 2008] Si, J.; Collins, S.J. Activated Ca2+/calmodulin-dependent protein kinase IIgamma is a critical regulator of myeloid leukemia cell proliferation (2008), Cancer Res., 68, 3733-3742.
[Taschner 2008] Taschner, M.J.; Rafigh, M.; Lampert, F.; Schnaiter, S.; Hartmann, C. Ca2+/calmodulin-dependent kinase II signaling causes skeletal overgrowth and premature chondrocyte maturation (2008), Dev. Biol., 317, 132-146.
[Matsumoto 2008a] Matsumoto, K.; Murao, K.; Imachi, H.; Nishiuchi, T.; Cao, W.; Yu, X.; Li, J.; Ahmed, R.A.; Iwama, H.; Kobayashi, R.; Tokumitsu, H.; Ishida, T. The role of calcium/calmodulin-dependent protein kinase cascade on MIP-1alpha gene expression of ATL cells (2008), Exp. Hematol., 36, 390-400.
[Houston 2008] Houston, C.M.; Hosie, A.M.; Smart, T.G. Distinct regulation of beta2 and beta3 subunit-containing cerebellar synaptic GABAA receptors by calcium/calmodulin-dependent protein kinase II (2008), J. Neurosci., 28, 7574-7584.
[Jiang 2008] Jiang, X.; Lautermilch, N.J.; Watari, H.; Westenbroek, R.E.; Scheuer, T.; Catterall, W.A. Modulation of CaV2.1 channels by Ca2+/calmodulin-dependent protein kinase II bound to the C-terminal domain (2008), Proc. Natl. Acad. Sci. USA, 105, 341-346.
[Deguchi 2008] Deguchi, A.; Hata, M.; Uhara, T.; Yamauchi, T. Domain structure responsible for the different properties between alpha and beta Ca2+/calmodulin-dependent protein kinase II analyzed by their chimera enzymes (2008), Brain Res., 1238, 1-11.
[Chen 2009] Chen, Y.; Luo, F.; Yang, C.; Kirkmire, C.M.; Wang, Z.J. Acute inhibition of Ca2+/calmodulin-dependent protein kinase II reverses experimental neuropathic pain in mice (2009), J. Pharmacol. Exp. Ther., 330, 650-659.
[Matsumoto 2008b] Matsumoto, S.; Murozono, M.; Nagaoka, D.; Matsuoka, S.; Takeda, A.; Narita, H.; Watanabe, S.; Isshiki, A.; Watanabe, Y. Isoflurane inhibits protein kinase Cgamma and calcium/calmodulin dependent protein kinase ii-alpha translocation to synaptic membranes in ischemic mice brains (2008), Neurochem. Res., 33, 2302-2309.
[Salzano 2012] Salzano, M.; Rusciano, M.R.; Russo, E.; Bifulco, M.; Postiglione, L.; Vitale, M. Calcium/calmodulin-dependent protein kinase II (CaMKII) phosphorylates Raf-1 at serine 338 and mediates Ras-stimulated Raf-1 activation (2012), Cell Cycle, 11, 2100-2106.
[Coultrap 2010] Coultrap, S.J.; Buard, I.; Kulbe, J.R.; DellAcqua, M.L.; Bayer, K.U. CaMKII autonomy is substrate-dependent and further stimulated by Ca2+/calmodulin (2010), J. Biol. Chem., 285, 17930-17937.
[Kumar 2014] Kumar, R.; Tamuli, R. Calcium/calmodulin-dependent kinases are involved in growth, thermotolerance, oxidative stress survival, and fertility in Neurospora crassa (2014), Arch. Microbiol., 196, 295-305.
[Ding 2014] Ding, X.; Yu, Q.; Zhang, B.; Xu, N.; Jia, C.; Dong, Y.; Chen, Y.; Xing, L.; Li, M. The type II Ca2+/calmodulin-dependent protein kinases are involved in the regulation of cell wall integrity and oxidative stress response in Candida albicans (2014), Biochem. Biophys. Res. Commun., 446, 1073-1078.
[Nafzger 2016] Nafzger, S.; Rougier, J.S. Calcium/calmodulin-dependent serine protein kinase CASK modulates the L-type calcium current (2016), Cell Calcium, 61, 10-21.
[Medvedev 2014] Medvedev, S.; Stein, P.; Schultz, R.M. Specificity of calcium/calmodulin-dependent protein kinases in mouse egg activation (2014), Cell Cycle, 13, 1482-1488.
[Magupalli 2013] Magupalli, V.; Mochida, S.; Yan, J.; Jiang, X.; Westenbroek, R.; Nairn, A.; Scheuer, T.; Catterall, W. Ca2+-independent activation of Ca2+/Calmodulin-dependent protein kinase II bound to the C-terminal domain of CaV2.1 calcium channels (2013), J. Biol. Chem., 288, 4637-4648.
[Coultrap 2014] Coultrap, S.J.; Bayer, K.U. Nitric oxide induces Ca2+-independent activity of the Ca2+/calmodulin-dependent protein kinase II (CaMKII) (2014), J. Biol. Chem., 289, 19458-19465.
[Fujiwara 2016] Fujiwara, Y.; Kawaguchi, Y.; Fujimoto, T.; Kanayama, N.; Magari, M.; Tokumitsu, H. Differential AMP-activated protein kinase (AMPK) recognition mechanism of Ca2+/calmodulin-dependent protein kinase kinase isoforms (2016), J. Biol. Chem., 291, 13802-13808.
[Miller 2013] Miller, J.B.; Pratap, A.; Miyahara, A.; Zhou, L.; Bornemann, S.; Morris, R.J.; Oldroyd, G.E. Calcium/calmodulin-dependent protein kinase is negatively and positively regulated by calcium, providing a mechanism for decoding calcium responses during symbiosis signaling (2013), Plant Cell, 25, 5053-5066.
[Kool 2016] Kool, M.; Van De Bree, J.; Bodde, H.; Elgersma, Y.; Van Woerden, G. The molecular, temporal and region-specific requirements of the beta isoform of calcium/calmodulin-dependent protein kinase type 2 (CAMK2B) in mouse locomotion (2016), Sci. Rep., 6, 26989.
[Yamashita 2018] Yamashita, M.; Sueyoshi, N.; Yamada, H.; Katayama, S.; Senga, Y.; Takenaka, Y.; Ishida, A.; Kameshita, I.; Shigeri, Y. Characterization of CoPK02, a Ca2+/calmodulin-dependent protein kinase in mushroom Coprinopsis cinerea (2018), Biosci. Biotechnol. Biochem., 82, 1335-1343 .
[Rong 2019] Rong, J.; Pool, B.; Zhu, M.; Munro, J.; Cornish, J.; McCarthy, G.M.; Dalbeth, N.; Poulsen, R. Basic calcium phosphate crystals induce osteoarthritis-associated changes in phenotype markers in primary human chondrocytes by a calcium/calmodulin kinase 2-dependent mechanism (2019), Calcif. Tissue Int., 104, 331-343 .
[Yavuz 2020] Yavuz, M.; Ayd?n, B.; Carcak, N.; Akman, O.e.; Raci Yananli, H.; Onat, F. Atipamezole, a specific alpha2A antagonist, suppresses spike-and-wave discharges and alters Ca2+ /calmodulin-dependent protein kinase II in the thalamus of genetic absence epilepsy rats (2020), Epilepsia, 61, 2825-2835 .
[Wang 2019] Wang, W.X.; Lai, F.X.; Wan, P.J.; Fu, Q.; Zhu, T.H. Molecular characterization of Ca2+/calmodulin-dependent protein kinase II isoforms in three rice planthoppers - Nilaparvata lugens, Laodelphax striatellus, and Sogatella furcifera (2019), Int. J. Mol. Sci., 20, 3014 .
[Hoda 2016] Hoda, N.; Naz, H.; Jameel, E.; Shandilya, A.; Dey, S.; Hassan, M.; Ahmad, F.; Jayaram, B. Curcumin specifically binds to the human calcium-calmodulin-dependent protein kinase IV Fluorescence and molecular dynamics simulation studies (2016), J. Biomol. Struct. Dyn., 34, 572-584 .